A drug

Properties:
- Formula: C25H43N14O7R. 2H2SO4

Efficacy:
- Antibacterial (tuberculostatic)

Diseases:
- Tuberculosis

Targets:
- 50S ribosomal subunit
- 30S ribosomal subunit

Class:
- Antibacterial
- DG01966  Antitubercular

The drug described above: Capreomycin sulfate (JAN/USP)
KEGG drug D00135
Also called: Capastat sulfate (TN)

Classification:
- Anatomical Therapeutic Chemical (ATC) classification > J ANTIINFECTIVES FOR SYSTEMIC USE > J04 ANTIMYCOBACTERIALS > J04A DRUGS FOR TREATMENT OF TUBERCULOSIS > J04AB Antibiotics > J04AB30 Capreomycin
- Drug groups > Antibacterial > DG01966  Antitubercular > DG00641  Capreomycin
- Antimicrobials > Antibacterials > Protein biosynthesis inhibitor > Aminoglycoside

Comment:
- Mixture of sulfate salt of Capreomycin IA and Capreomycin IB
- Capreomycin IA (R = -OH)
- Capreomycin IB (R = -H)
- ATC code: J04AB30
- Chemical structure group: DG00641

Cross-references:
- CAS: 1405-37-4
- PubChem: 7847203
- ChEBI: 3372
- J-GLOBAL: J310.927E
